lysine-specific permease
KEGG ortholog K11733
Symbol: lysP

Functional classification:
- KEGG Orthology (KO) > Brite Hierarchies > Protein families: signaling and cellular processes > Transporters
- Transporters > Other transporters > Electrochemical potential-driven transporters

Genes in model organisms:
- Escherichia coli K-12 MG1655: lysP
- Pseudomonas aeruginosa PAO1: lysP

Cross-references:
- COG: COG0833
- TC: 2.A.3.1.2

References:
- Jack DL et al. The amino acid/polyamine/organocation (APC) superfamily of transporters specific for amino acids, polyamines and organocations. Microbiology 146 ( Pt 8):1797-814 (2000) doi:10.1099/00221287-146-8-1797
- Steffes C et al. The lysP gene encodes the lysine-specific permease. J Bacteriol 174:3242-9 (1992) PMID:1315732
